Interleukin-1 family signaling

Organism: Homo sapiens
Source: Reactome R-HSA-446652; GO: cytokine-mediated signaling pathway (GO:0019221)

Parent pathway: Signaling by Interleukins
Contains the pathways:
- Interleukin-1 signaling
- Interleukin-18 signaling
- Interleukin-38 signaling
- Interleukin-1 processing
- Interleukin-33 signaling
- Interleukin-36 pathway
- Interleukin-37 signaling

The Interleukin-1 (IL1) family of cytokines comprises 11 members, namely Interleukin-1 alpha (IL1A), Interleukin-1 beta (IL1B), Interleukin-1 receptor antagonist protein (IL1RN, IL1RA), Interleukin-18 (IL18), Interleukin-33 (IL33), Interleukin-36 receptor antagonist protein (IL36RN, IL36RA), Interleukin-36 alpha (IL36A), Interleukin-36 beta (IL36B), Interleukin-36 gamma (IL36G), Interleukin-37 (IL37) and Interleukin-38 (IL38). The genes encoding all except IL18 and IL33 are on chromosome 2. They share a common C-terminal three-dimensional structure and with apart from IL1RN they are synthesized without a hydrophobic leader sequence and are not secreted via the classical reticulum endoplasmic-Golgi pathway.
IL1B and IL18, are produced as biologically inactive propeptides that are cleaved to produce the mature, active interleukin peptide.
The IL1 receptor (IL1R) family comprises 10 members: Interleukin-1 receptor type 1 (IL1R1, IL1RA), Interleukin-1 receptor type 2 (IL1R2, IL1RB), Interleukin-1 receptor accessory protein (IL1RAP, IL1RAcP, IL1R3), Interleukin-18 receptor 1 (IL18R1, IL18RA) , Interleukin-18 receptor accessory protein (IL18RAP, IL18RB), Interleukin-1 receptor-like 1 (IL1RL1, ST2, IL33R), Interleukin-1 receptor-like 2 (IL1RL2, IL36R), Single Ig IL-1-related receptor (SIGIRR, TIR8), Interleukin-1 receptor accessory protein-like 1 (IL1RAPL1, TIGGIR2) and X-linked interleukin-1 receptor accessory protein-like 2 (IL1RAPL2, TIGGIR1). Most of the genes encoding these receptors are on chromosome 2.
IL1 family receptors heterodimerize upon cytokine binding. IL1, IL33 and IL36 bind specific receptors, IL1R1, IL1RL1, and IL1RL2 respectively. All use IL1RAP as a co-receptor. IL18 binds IL18R1 and uses IL18RAP as co-receptor.
The complexes formed by IL1 family cytokines and their heterodimeric receptors recruit intracellular signaling molecules, including Myeloid differentiation primary response protein MyD88 (MYD88), members of he IL1R-associated kinase (IRAK) family, and TNF receptor-associated factor 6 (TRAF6), activating Nuclear factor NF-kappa-B (NFκB), as well as Mitogen-activated protein kinase 14 (MAPK14, p38), c-Jun N-terminal kinases (JNKs), extracellular signal-regulated kinases (ERKs) and other Mitogen-activated protein kinases (MAPKs).
References, PMID: 26185894, 19302047, 18613828, 19022706

Members (sub-pathways included) (141): 6972, 9704, ADRM1, AGER, ALOX5, ALPK1, APP, BTRC, CASP1, CASP8, CHUK, CTSG, CUL1, FBXW11, GSDMD, HMGB1, IKBIP, IKBKB, IKBKG, IL13, IL18, IL18BP, IL18R1, IL18RAP, IL1A, IL1B, IL1R1, IL1R2, IL1RAP, IL1RAPL1, IL1RN, IL33, IL33R, IL36A, IL36B, IL36G, IL36R, IL36RN, IL37, IL38, IL4, IRAK1, IRAK2, IRAK3, IRAK4, LRRC14, MAP2K1, MAP2K4, MAP2K6, MAP3K3, MAP3K7, MAP3K8, MAPK8, MYD88, N4BP1, NFKB1, NFKB2, NFKBIA, NFKBIB, NKIRAS1, NKIRAS2, NLRC5, NLRX1, NOD1, NOD2, PELI1, PELI2, PELI3, PSMA1, PSMA2, PSMA3, PSMA4, PSMA5, PSMA6, PSMA7, PSMB1, PSMB2, PSMB3, PSMB4, PSMB5, PSMB6, PSMB7, PSMC1, PSMC2, PSMC3, PSMC4, PSMC5, PSMC6, PSMD1, PSMD11, PSMD12, PSMD13, PSMD14, PSMD2, PSMD3, PSMD6, PSMD7, PSMD8, PTPN11, PTPN12, PTPN13, PTPN14, PTPN18, PTPN2, PTPN20, PTPN23, PTPN4, PTPN5, PTPN6, PTPN7, PTPN9, RBX1, RELA, RIPK2, RPS27A, S100A12, S100B, SAA1, SEM1, SIGIRR, SKP1, SMAD3, SQSTM1, STAT3, TAB1, TAB2, TAB3, TBK1, TIFA, TNIP2, TOLLIP, TP53, TRAF2, TRAF6, UBA52, UBB, UBC, UBE2N, UBE2V1, USP14, USP18
Severe acute respiratory syndrome coronavirus 2 genes: N